MNXR196037: caffeoyl-CoA:pelargonidin 3,5-di-beta-D-glucoside 6''-O-acyltransferase

Reaction: (E)-caffeoyl-CoA (MNXM1369521) + pelargonin (MNXM1371950) = pelargonidin 3-O-(6-O-[(E)-caffeoyl]-beta-D-glucoside) 5-O-beta-D-glucoside (MNXM1371428) + H(+) (MNXM1) + CoA (MNXM727276)
Mass and charge balanced.
Compounds:
- (E)-caffeoyl-CoA (MNXM1369521; chebi:87136), C30H38N7O19P3S, charge -4, SMILES CC(C)(COP(=O)([O-])OP(=O)([O-])OC[C@H]1O[C@@H](N2C=NC3=C2N=CN=C3N)[C@H](O)[C@@H]1OP(=O)([O-])[O-])[C@@H](O)C(=O)NCCC(=O)NCCSC(=O)/C=C/C1=CC=C(O)C(O)=C1
- pelargonin (MNXM1371950; chebi:133365), C27H31O15, charge 1, SMILES OC[C@H]1O[C@@H](OC2=CC3=C(C=C(O)C=C3O[C@@H]3O[C@H](CO)[C@@H](O)[C@H](O)[C@H]3O)[O+]=C2C2=CC=C(O)C=C2)[C@H](O)[C@@H](O)[C@@H]1O
- pelargonidin 3-O-(6-O-[(E)-caffeoyl]-beta-D-glucoside) 5-O-beta-D-glucoside (MNXM1371428; chebi:58640), C36H36O18, charge 0, SMILES O=C(/C=C/C1=CC(O)=C(O)C=C1)OC[C@H]1O[C@@H](OC2=CC3=C(O[C@@H]4O[C@H](CO)[C@@H](O)[C@H](O)[C@H]4O)C=C([O-])C=C3[O+]=C2C2=CC=C(O)C=C2)[C@H](O)[C@@H](O)[C@@H]1O
- H(+) (MNXM1; mnx:PROTON), H, charge 1, SMILES [H+]
- CoA (MNXM727276; chebi:57287), C21H32N7O16P3S, charge -4, SMILES CC(C)(COP(=O)([O-])OP(=O)([O-])OC[C@H]1O[C@@H](N2C=NC3=C2N=CN=C3N)[C@H](O)[C@@H]1OP(=O)([O-])[O-])[C@@H](O)C(=O)NCCC(=O)NCCS
EC numbers: 2.3.1; 2.3.1.215 (anthocyanidin 3-O-glucoside 6''-O-acyltransferase)

The same reaction in each source database:
- KEGG R07876 (caffeoyl-CoA:pelargonidin 3,5-di-beta-D-glucoside 6''-O-acyltransferase): Pelargonin + Caffeoyl-CoA <=> Pelargonidin 3-O-(6-caffeoyl-beta-D-glucoside) 5-O-beta-D-glucoside + CoA
- MetaCyc RXN-8138: pelargonidin-3,5-di-O-beta-D-glucoside + (E)-caffeoyl-CoA => bisdemalonylsalvianin + coenzyme A
